Relations between molecules in a Homo sapiens pathway from KEGG.
The pairs below are inferred automatically from reactions and complexes. Any citations are for those, not for the pair itself.

- GOT1 catalyses a step that precedes the step catalysed by GOT2 [PMID 7460273, 17442055, 21998747, 27827456]; IL4I1; TAT [PMID 6128088, 7460273, 7999802, 27827456].
- GOT2 catalyses a step that precedes the step catalysed by GOT1 [PMID 7460273, 17442055, 21998747, 27827456]; IL4I1; TAT [PMID 754189, 1973834, 3346220, 6930651, 15189131, 15849464].
- IL4I1 catalyses a step that precedes the step catalysed by GOT1, GOT2, TAT.
- PAH catalyses a step that precedes the step catalysed by GOT1 [PMID 9450897, 10727395]; GOT2, IL4I1; TAT [PMID 3298976, 6128088, 7999802, 8889590, 9642259, 16602095 and 2 more].
- TAT catalyses a step that precedes the step catalysed by GOT1 [PMID 6128088, 7460273, 7999802, 27827456]; GOT2 [PMID 754189, 1973834, 3346220, 6930651, 15189131, 15849464]; IL4I1, PAH.
- 5,6,7,8-Tetrahydro-biopterin is consumed under control of PAH.
- L-phenylalanine is consumed under control of IL4I1, TAT; PAH [PMID 9450897, 10727395].
- L-tyrosine is consumed under control of GOT1, IL4I1; GOT2, TAT [PMID 1973834].
- 2-oxoglutaric acid is consumed under control of GOT1, GOT2, TAT.
- 5,6,7,8-Tetrahydro-biopterin is used to produce (6R)-L-erythro-6,7-dihydrobiopterin, L-tyrosine.
- L-phenylalanine is used to produce (6R)-L-erythro-6,7-dihydrobiopterin, ammonia, hydrogen peroxide, keto-phenylpyruvic acid; L-tyrosine [PMID 3298976, 4074362, 9450897, 10727395].
- L-tyrosine is used to produce 4-hydroxyphenylpyruvic acid, L-glutamic acid, ammonia, hydrogen peroxide.
- 2-oxoglutaric acid is used to produce 4-hydroxyphenylpyruvic acid, L-glutamic acid.
- Each of GOT1, GOT2 controls production of 4-hydroxyphenylpyruvic acid, L-glutamic acid.
- IL4I1 controls production of 4-hydroxyphenylpyruvic acid, keto-phenylpyruvic acid; ammonia, hydrogen peroxide [PMID 17356132].
- PAH controls production of L-tyrosine [PMID 9450897, 10727395]; (6R)-L-erythro-6,7-dihydrobiopterin.
- TAT controls production of 4-hydroxyphenylpyruvic acid, L-glutamic acid, ammonia, hydrogen peroxide, keto-phenylpyruvic acid.
- 5,6,7,8-Tetrahydro-biopterin reacts with L-phenylalanine.
- L-tyrosine reacts with 2-oxoglutaric acid.

Genes (5): GOT1, GOT2, IL4I1, PAH, TAT
Small molecules (10): (6R)-L-erythro-6,7-dihydrobiopterin; 2-oxoglutaric acid; 4-hydroxyphenylpyruvic acid; 5,6,7,8-Tetrahydro-biopterin; L-glutamic acid; L-phenylalanine; L-tyrosine; ammonia; hydrogen peroxide; keto-phenylpyruvic acid

Pathway: Phenylalanine, tyrosine and tryptophan biosynthesis
Linked maps: Acridone alkaloid biosynthesis; Aminoacyl-tRNA biosynthesis; Biosynthesis of siderophore group nonribosomal peptides; Carbon fixation in photosynthetic organisms; Folate biosynthesis; Indole alkaloid biosynthesis; Isoquinoline alkaloid biosynthesis; Phenylalanine metabolism; Phenylpropanoid biosynthesis; Puromycin biosynthesis; Tropane, piperidine and pyridine alkaloid biosynthesis; Tryptophan metabolism; Tyrosine metabolism; Ubiquinone and other terpenoid-quinone biosynthesis